PPM1L: pathway-derived functional interactions
Reactome functional interaction network. Organism: Homo sapiens.

- PPM1L is functionally linked, without direction, to [same complex] VAPA, VAPB.
- PPM1L is inhibited by (-) [inhibition, same complex, shared input] CERT1.